Pathway figure: A hypothetical diagram illustrates potential mechanisms in silicosis
Paper: Lipopolysaccharides may aggravate apoptosis through accumulation of autophagosomes in alveolar macrophages of human silicosis. Shi Chen, et al. Autophagy. 2015 Dec;11(12):2346-2357. PMC4835201, F10
Possible Homo sapiens genes, matched automatically to the figure's text: MTOR, MYD88, TLR4, TICAM1, BECN1

Caption: A hypothetical diagram illustrates potential mechanisms in silicosis. Silica may lead to apoptosis via increasing the formation of autophagosomes in AMs. LPS regulates the formation of autophagosomes through a blockade of the MTOR signaling pathway and activation of MYD88, TICAM1 and BECN1 signaling pathways. However, silica engulfment results in lysosomal rupture, which may lead to the accumulation of autophagosomes. The excessive accumulation of autophagosomes may lead to apoptosis in AMs. Thus LPS or other substances that can activate autophagy may be risk factors for silicosis.
